# HTLV-1 Tax to spindle assembly checkpoint signaling
KEGG network element N00221, Homo sapiens
Type: Pathogen

Definition:
TAX -> (ANAPC+CDC20) -| PTTG -| ESPL1

Steps:
1) TAX (tax) activates (ANAPC+CDC20) ((ANAPC1, ANAPC2, CDC27, ANAPC4, ANAPC5, CDC16, ANAPC7, ANAPC10, ANAPC11, CDC26, ANAPC13, CDC23)+CDC20).
2) (ANAPC+CDC20) inhibits PTTG (PTTG1, PTTG2).
3) PTTG inhibits ESPL1.

Perturbants:
  K21857 (TAX)  tax; HTLV protein Tax-1

Genes:
  ANAPC1; anaphase promoting complex subunit 1 (GeneID 64682)
  ANAPC2; anaphase promoting complex subunit 2 (GeneID 29882)
  CDC27; cell division cycle 27 (GeneID 996)
  ANAPC4; anaphase promoting complex subunit 4 (GeneID 29945)
  ANAPC5; anaphase promoting complex subunit 5 (GeneID 51433)
  CDC16; cell division cycle 16 (GeneID 8881)
  ANAPC7; anaphase promoting complex subunit 7 (GeneID 51434)
  ANAPC10; anaphase promoting complex subunit 10 (GeneID 10393)
  ANAPC11; anaphase promoting complex subunit 11 (GeneID 51529)
  CDC26; cell division cycle 26 (GeneID 246184)
  ANAPC13; anaphase promoting complex subunit 13 (GeneID 25847)
  CDC23; cell division cycle 23 (GeneID 8697)
  CDC20; cell division cycle 20 (GeneID 991)
  PTTG1; pituitary tumor-transforming 1 (GeneID 9232)
  PTTG2; pituitary tumor-transforming 2 (GeneID 10744)
  ESPL1; extra spindle pole bodies like 1, separase (GeneID 9700)

Network maps:
  Cell cycle (cancer) (nt06230)
  Human T-cell leukemia virus 1 (HTLV-1) (nt06160)

Pathways:
  Human T-cell leukemia virus 1 infection (hsa05166)

Diseases:
  Adult T-cell leukemia (H00009)

References:
  Grassmann R et al. Molecular mechanisms of cellular transformation by HTLV-1 Tax. Oncogene 24:5976-85 (2005) doi:10.1038/sj.onc.1208978
  Boxus M et al. The HTLV-1 Tax interactome. Retrovirology 5:76 (2008) doi:10.1186/1742-4690-5-76
